Wall teichoic acid biosynthesis in Lacticaseibacillus casei
Subsystem of Koduru2022 - Lactobacillus casei subsp. casei ATCC 393 (BioModels MODEL2210190001), a genome-scale metabolic model of Lacticaseibacillus casei. It holds 2 reactions and 5 genes.

reaction | equation | compartment | EC | gene rule | PMID
D-Alanine ribitol teichoic acid ligase | teichoic acid containing ribitol-P + 25 D-Alanine + 25 ATP → ribitol teichoic acid (n=25) with D-Ala substitutions + 25 ADP + 25 Phosphate | cytoplasm | - | (COBRAProtein175 [LBCZ_RS02920] and COBRAProtein176 [LBCZ_RS02925] and COBRAProtein177 [LBCZ_RS02930] and COBRAProtein178 [LBCZ_RS02935]) or (COBRAProtein175 [LBCZ_RS02920] and COBRAProtein176 [LBCZ_RS02925] and COBRAProtein178 [LBCZ_RS02935]) | - Closed in the default model.
Glucose ribitol teichoic acid ligase | teichoic acid containing ribitol-P + 25 UDPglucose → ribitol teichoic acid (n=25) with glucose substitutions + 25 H+ + 25 UDP | cytoplasm | - | COBRAProtein329 [LBCZ_RS09920] | -

Genes: COBRAProtein175, COBRAProtein176, COBRAProtein177, COBRAProtein178, COBRAProtein329